Kinetic measurements of one enzymatic reaction
Escherichia coli: acetolactate synthase (EC 2.2.1.6), ilvG (P0DP90), ilvM (P0ADG1), ilvM (P0ADG1). Source: Role of a conserved arginine in the mechanism of acetohydroxyacid synthase: catalysis of condensation with a specific ketoacid substrate (PMID 15044456).
  reverse direction; inhibited by Benzaldehyde
  reverse direction; inhibited by 2-Oxobutyrate
  values for wildtype AHAS II, pH 7.6, 37.0 °C: kcat/Km(Pyruvate) 6600 M^-1 s^-1
  values for mutant AHASII F109L, pH 7.6, 37.0 °C: kcat/Km(Pyruvate) 56 M^-1 s^-1
  values for mutant AHASII F109M, pH 7.6, 37.0 °C: kcat/Km(Pyruvate) 140 M^-1 s^-1
  values for mutant AHASII F109W, pH 7.6, 37.0 °C: kcat/Km(Pyruvate) 36 M^-1 s^-1
  values for mutant AHASII M250A, pH 7.6, 37.0 °C: kcat/Km(Pyruvate) 130 M^-1 s^-1
  values for mutant AHASII R276M, pH 7.6, 37.0 °C: kcat/Km(Pyruvate) 11 M^-1 s^-1
  values for mutant AHASII R276F, pH 7.6, 37.0 °C: kcat/Km(Pyruvate) 14 M^-1 s^-1
  values for mutant AHASII R276Q, pH 7.6, 37.0 °C: kcat/Km(Pyruvate) 8 M^-1 s^-1
  values for mutant AHASII R276K, pH 7.6, 37.0 °C: kcat/Km(Pyruvate) 170 M^-1 s^-1
  values for mutant AHASII W464L, pH 7.6, 37.0 °C: kcat/Km(Pyruvate) 2500 M^-1 s^-1
  values for mutant AHASII W464Q, pH 7.6, 37.0 °C: kcat/Km(Pyruvate) 690 M^-1 s^-1
  values for mutant AHASII W464A, pH 7.6, 37.0 °C: kcat/Km(Pyruvate) 691 M^-1 s^-1
  values for mutant AHASII W464Y, pH 7.6, 37.0 °C: kcat/Km(Pyruvate) 1750 M^-1 s^-1
Escherichia coli: acetolactate synthase (EC 2.2.1.6), ilvG (P0DP90), ilvM (P0ADG1), ilvG (P0DP90). Source: Role of a conserved arginine in the mechanism of acetohydroxyacid synthase: catalysis of condensation with a specific ketoacid substrate (PMID 15044456).
  reverse direction; inhibited by 2-Oxobutyrate; unknown 59, concentration(2-Ketobutyric acid) 0 to 0.02 M, concentration(Pyruvate) 0.05 M, kcat/Km(Pyruvate) 6600 M^-1 s^-1, specific enz. activity 0.0002833 mol s^-1 g^-1
  reverse direction; inhibited by Benzaldehyde; recombinant; pH 7, 30 °C; Ki(Benzaldehyde) 0.025 M, specific enz. activity 0.0002083 mol s^-1 g^-1, concentration(Benzaldehyde) 0.03 M, specific enz. activity 4.833e-05 mol s^-1 g^-1, concentration(Pyruvate) 0.03 M
  reverse direction; inhibited by Benzaldehyde
  reverse direction; inhibited by 2-Oxobutyrate

Reaction: CO2 + (S)-2-Acetolactate <-> 2 Pyruvate (SABIO-RK)